JAK2/STAT3 mediated protection of APN against OGD
Adiponectin Attenuates Oxygen–Glucose Deprivation-Induced Mitochondrial Oxidative Injury and Apoptosis in Hippocampal HT22 Cells via the JAK2/STAT3 Pathway. Bodong Wang, et al. Cell Transplant. 2018 Dec;27(12):1731-1743. PMC6300778, F8

JAK2/STAT3 mediated protection of APN against OGD. OGD damages mitochondrial structure and function, which induces oxidative stress and apoptosis. APN promotes the phosphorylated activation of JAK2/STAT3 signaling, and may further upregulate Bcl-2 and decrease cleaved-caspase-3 expression, which improve mitochondrial membrane integrity, maintain MMP, attenuate ROS generation, and increase anti-oxidative enzymes. Taken together, APN attenuates mitochondrial vulnerability through the JAK2/STAT3 pathway, performing an anti-oxidative and anti-apoptotic effect in HT22 neuronal cells subjected to OGD.

Possible Homo sapiens genes, matched automatically to the figure's text: STAT3, JAK2, ELL
Possible Mus musculus genes, matched automatically to the figure's text: Stat3, Jak2, Ell, El1
